Gja5 (MGI:MGI:95716)
GO-CAM causal activity model. Organism: Mus musculus.

Annotated activities:
- Gja5 acts causally upstream of or within cardiac conduction system development [PMID 22203979]
- Gja5 acts causally upstream of or within embryonic heart tube development [PMID 14732399]
- Gja5 acts causally upstream of or within regulation of membrane depolarization during cardiac muscle cell action potential [PMID 9501070]
- Gja5 acts causally upstream of or within cardiac conduction [PMID 9501069]
- Gja5 acts causally upstream of or within septum primum development [PMID 10969038]
- Gja5 acts causally upstream of or within embryonic limb morphogenesis [PMID 15923624]
- Gja5 acts causally upstream of or within blood vessel diameter maintenance [PMID 10747000]
- Gja5 acts causally upstream of or within regulation of atrial cardiac muscle cell membrane depolarization [PMID 10515563]
- Gja5 acts causally upstream of or within blood vessel development [PMID 12435353]
- Gja5 acts causally upstream of or within renal system process involved in regulation of systemic arterial blood pressure [PMID 17255527]
- Gja5 acts causally upstream of or within regulation of ventricular cardiac muscle cell membrane repolarization [PMID 10969038]
- Gja5 acts causally upstream of or within regulation of renin secretion into blood stream [PMID 17255527]
- Gja5 acts causally upstream of or within atrial septum morphogenesis [PMID 10969038]
- Gja5 acts causally upstream of or within cell communication by electrical coupling involved in cardiac conduction [PMID 11046183]
- Gja5 acts causally upstream of or within cardiac conduction (occurs in heart atrium) [PMID 10515563]
- Gja5 acts causally upstream of or within ventricular septum morphogenesis [PMID 10969038]
- Gja5 acts causally upstream of or within cell communication involved in cardiac conduction [PMID 10747000]
- Gja5 acts causally upstream of or within ventricular cardiac muscle cell action potential [PMID 9501070]
- Gja5 acts causally upstream of or within foramen ovale closure [PMID 10969038]
- Gja5 acts causally upstream of or within regulation of systemic arterial blood pressure [PMID 10747000]
- Gja5 acts causally upstream of or within skeletal system development (results in development of phalanx) [PMID 15923624]
- Gja5 acts causally upstream of or within SA node cell action potential [PMID 11046183]
- Gja5 acts causally upstream of or within atrial ventricular junction remodeling [PMID 10969038]
- Gja5 acts causally upstream of or within AV node cell to bundle of His cell communication [PMID 10515563]
- Gja5 acts causally upstream of or within regulation of heart rate by cardiac conduction [PMID 11046183]
- Gja5 acts causally upstream of or within regulation of ventricular cardiac muscle cell membrane depolarization [PMID 10969038]
- Gja5 acts causally upstream of or within skeletal system development (results in development of carpal/tarsal bone) [PMID 15923624]
- Gja5 acts causally upstream of or within skeletal system development (results in development of sternum) [PMID 15923624]
Other statements:
- Gja5 (located in gap junction) [PMID 9501070]